Pathway figure: Conflicting metabolic alterations in CSCs
Paper: Conflicting metabolic alterations in cancer stem cells and regulation by the stromal niche. Tadahito Yasuda, et al. Regen Ther. 2021 Jun;17:8-12. PMC7851492, F1
Candidate Homo sapiens genes, from OCR of the figure and alias matching: MYC, H19, NOX1, PDK1, FBP1
Candidate Mus musculus genes, from OCR of the figure and alias matching: Myc, H19, Nox1, Pdk1, Hif1a, Fbp1, pk

Caption: The conflicting metabolic alterations in CSCs. In a hypoxic environment (blue), CSCs promote glycolysis through the HIF1a/PDK1-dependent axis, GLUT1 elevation, and EMT phenotype and proliferate by activating the Akt pathway. Moreover, CSCs upregulate the level of the antioxidant glutathione using PPP. On the other hand, in a normoxic environment (red), CSCs enhance mitochondrial OXPHOS by increasing IMP2 or PGC-1a. ROS produced by OXPHOS promotes CSC proliferation by activating HIF1a or mTORC1. Moreover, the interaction with stromal niche cells enhances OXPHOS in CSCs.
